# PANK1
Organism: Homo sapiens

Complexes listed under this subunit:
1. PANK1 x2 [PDB; PDB:3smp, PDB:2i7n]